Phospholipid metabolism in Desulforudis audaxviator (strain MP104C)

Class: Lipid metabolism

Member: Phosphate acyltransferase, gene plsX (Daud_0638), UniProt B1I2E9, EC 2.3.1.274
  a fatty acyl-[ACP] + phosphate = an acyl phosphate + holo-[ACP] [RHEA:42292]
  Location: Cytoplasm
  Evidence for the pathway: by sequence model
Member: Glycerol-3-phosphate acyltransferase, gene plsY (Daud_1171), UniProt B1I461, EC 2.3.1.275
  an acyl phosphate + sn-glycerol 3-phosphate = a 1-acyl-sn-glycero-3-phosphate + phosphate [RHEA:34075]
  Location: Cell membrane; Multi-pass membrane protein
  Function: Catalyzes the transfer of an acyl group from acyl-phosphate (acyl-PO(4)) to glycerol-3-phosphate (G3P) to form lysophosphatidic acid (LPA). This enzyme utilizes acyl-phosphate as fatty acyl donor, but not acyl-CoA or acyl-ACP.
  Evidence for the pathway: by sequence model
